MNXR198071: reaction in the MetaNetX namespace

Reaction: 4-nitro-6-oxohepta-2,4-dienedioate (MNXM1372150) + H(+) (MNXM1) = 5-nitrosalicylate (MNXM5019) + O2 (MNXM735438)
Mass and charge balanced.

The same reaction in each source database:
- ModelSEED rxn44562: O2 + 5-Nitrosalicylate = H+ + 4-nitro-6-oxohepta-2,4-dienedioate
